Automatic matches of the figure's words to Homo sapiens gene names (unchecked): PTEN, INPP4B, IRS1, SGK3, PDK1, MDM2, MYC

Caption: Schematic representation of nodes of therapeutic blockade in the PI3K and other signaling pathways that synergize with BET inhibition. PI3Ks are a family of heterodimeric proteins that can be activated downstream of RTKs, GPCRs and small-GTPases. They catalyze the conversion of PIP2 to the second messenger PIP3 which helps recruit to the membrane proteins that contain a PH-domain such as AKT, PDK1, mTORC2 and PREX1/2. PI3K activity can be attenuated by several phosphatases including PTEN, SHIP1/2 and INPP4B. AKT acts as a major mediator of PI3K signaling by phosphorylating a wide range of substrates that regulate cell growth, proliferation, metabolism and survival. Given the high frequency of PI3K pathway activation in human cancers several inhibitors targeting kinases throughout the pathway are currently being evaluated in clinical trials. However their efficacy as monotherapies can be limited due to a variety of mechanisms including the unleashing of FOXO- and mTORC1-mediated feedback loops that reactivate the pathway. Inhibition of BET proteins has recently been shown to effectively block adaptive signaling response of cancer cells to inhibitors of the PI3K pathway and other signaling pathways (shown in red rectangles) suggesting they may be rational combinatorial partners for multiple oncogenic signals.
Paper: Molecular Pathways: Targeting the PI3K Pathway in Cancer—BET Inhibitors to the Rescue. Elias E. Stratikopoulos, et al. Clin Cancer Res. ;22(11):2605-2610. PMC4896088, F1
Pathway figure: Nodes of therapeutic blockade in the PI3K and other signaling pathways that synergize with BET inhibition
